Organism: Bos taurus
Type: enzyme
General function: Involved in cytochrome-c oxidase activity
Specific function: This protein is one of the nuclear-coded polypeptide chains of cytochrome c oxidase, the terminal oxidase in mitochondrial electron transport.

## Associated metabolites
Zinc

Protein: Cytochrome c oxidase subunit 5B, mitochondrial (gene COX5B, UniProt P00428, BMDBP01053)